Balancing act: progress and prospects in breeding soybean varieties with high oil and seed protein content
Balancing act: progress and prospects in breeding soybean varieties with high oil and seed protein content. Qingchi Shi, et al. Front Plant Sci. 2025;16(NA). PMC12583051, F6

Metabolic pathway of oil body formation in soybeans
